Organism: Homo sapiens
Source: HGNC, mainclass

Members (24):
ARAF, BRAF, MAP3K1, MAP3K10, MAP3K11, MAP3K12, MAP3K13, MAP3K14, MAP3K15, MAP3K19, MAP3K2, MAP3K20, MAP3K21, MAP3K3, MAP3K4, MAP3K5, MAP3K6, MAP3K7, MAP3K8, MAP3K9, RAF1, TAOK1, TAOK2, TAOK3

Category: Mitogen-activated protein kinase kinase kinases